Pathway figure: Regulation of mTORC1 by amino acids
Paper: Regulation of mTORC1 by amino acids. Liron Bar-Peled, et al. Trends Cell Biol. ;24(7):400-406. PMC4074565, F1
Possible Homo sapiens genes, matched automatically to the figure's text: MIOS, SEH1L, WDR24, SEC13, NPRL2, GIP, LAMTOR1, FLCN, FNIP1

Caption: A. Under low amino acid conditions Ragulator is found in an inhibitory state with the v-ATPase and GATOR1 exerts its GAP activity towards RagA, keeping this GTPase in the inactive GDP-bound state that is not sufficient to recruit mTORC1. Insulin signaling inhibits TSC complex translocation to the lysosomal surface where it functions as a GAP for Rheb, inactivating this G protein. B. Upon amino acid stimulation, GATOR1 may be inhibited by GATOR2 and Ragulator and v-ATPase undergo a conformational change unleashing the GEF activity of Ragulator towards RagA, while the folliculin complex promotes RagC GTP hydrolysis. The now active heterodimer, consisting of GTP-bound RagA and GDP-loaded RagC, recruits mTORC1 to the lysosomal surface, where it interacts with and is activated by Rheb.
